AK1 (Homo sapiens): relations recorded in HumanCyc
These relations were computed from reaction records, so a cited paper may support only one of the underlying steps.

AK1 catalyses a step that follows the step catalysed by AACS [PMID 10843999, 12623130]; AARS1; AARS2; ACSBG1; ACSBG2 [PMID 16868315, 17762044]; ACSF3 [PMID 21846720]; ACSL1 [PMID 1531127, 10548543, 15292367]; ACSL3 [PMID 1531127, 15292367]; ACSL6 [PMID 15655248]; ACSM1 [PMID 10434065, 11470804]; ACSM3; ACSM4; ACSM5; ACSM6; ACSS1; ACSS2 [PMID 10843999, 12623130]; ACSS3; ADPGK; ADPRM; ASNS [PMID 2564390, 2886907]; ASS1 [PMID 518841, 6766737]; BPNT1 [PMID 10224133]; BPNT2 [PMID 21549350]; CARS1; CARS2.
AK1 catalyses a step that follows the step catalysed by CTU1 [PMID 19151091]; CTU2 [PMID 19151091]; DARS1; DARS2; EARS2; ENPP1 [PMID 1315502]; ENPP3; ENTPD1 [PMID 8529670, 8955160]; ENTPD3; ENTPD8; EPRS1 [PMID 1556743, 1988429, 2227938, 3290852, 8188258]; FARS2; FARSA; FARSB; FHIT; GARS1; GPHN [PMID 11095995]; HARS1; HARS2; IARS1; IARS2; KARS1; LARS1; LARS2; MARS1.
AK1 catalyses a step that follows the step catalysed by MARS2; NADSYN1 [PMID 12547821]; NARS1; NARS2; NUDT5 [PMID 10567213, 10722730, 12717453]; NUDT9; PARS2; PPCS [PMID 11923312]; PRPS1 [PMID 8253776]; PRPS1L1; PRPS2 [PMID 8253776]; QARS1; RARS1; RARS2; SARS1; SARS2; SEPHS1 [PMID 6461656, 8811175]; SEPHS2; SLC27A2 [PMID 10198260, 11591435, 16357361, 16868315, 17495600, 17901542 and 1 more]; SLC27A4 [PMID 9, 2009, 10518211, 12856180, 15653672, 16357361 and 4 more]; SLC27A5 [PMID 16357361, 16868315, 17495600, 17901542]; TARS1; TARS2; TARS3; TKFC [PMID 4688871].
AK1 catalyses a step that follows the step catalysed by TPK1; TRPM2; VARS1; VARS2; WARS1; WARS2; YARS1; YARS2.
AK1 catalyses a step that precedes the step catalysed by ADPGK; ATP5F1A [PMID 12110673]; ATP5F1B [PMID 12110673]; ATP5F1C [PMID 12110673]; ATP5F1D [PMID 12110673]; ATP5F1E [PMID 12110673]; ATP5MC1 [PMID 12110673]; ATP5MC2 [PMID 12110673]; ATP5MC3 [PMID 12110673]; ATP5ME [PMID 12110673]; ATP5MF [PMID 12110673]; ATP5MG [PMID 12110673]; ATP5PB [PMID 12110673]; ATP5PD [PMID 12110673]; ATP5PF [PMID 12110673]; ATP5PO [PMID 12110673]; ATP6V0A1 [PMID 40615, 9572882, 9916796, 10888887, 11912132, 17662945 and 3 more]; ATP6V0B [PMID 40615, 9572882, 9916796, 10888887, 11912132, 17662945 and 3 more]; ATP6V0C [PMID 40615, 9572882, 9916796, 10888887, 11912132, 17662945 and 3 more]; ATP6V0D1 [PMID 40615, 9572882, 9916796, 10888887, 11912132, 17662945 and 3 more]; ATP6V0E1 [PMID 40615, 9572882, 9916796, 10888887, 11912132, 17662945 and 3 more]; ATP6V1A [PMID 40615, 9572882, 9916796, 10888887, 11912132, 17662945 and 3 more]; ATP6V1B2 [PMID 40615, 9572882, 9916796, 10888887, 11912132, 17662945 and 3 more]; ATP6V1C1 [PMID 40615, 9572882, 9916796, 10888887, 11912132, 17662945 and 3 more]; ATP6V1D [PMID 40615, 9572882, 9916796, 10888887, 11912132, 17662945 and 3 more].
AK1 catalyses a step that precedes the step catalysed by ATP6V1E1 [PMID 40615, 9572882, 9916796, 10888887, 11912132, 17662945 and 3 more]; ATP6V1F [PMID 40615, 9572882, 9916796, 10888887, 11912132, 17662945 and 3 more]; ATP6V1G1 [PMID 40615, 9572882, 9916796, 10888887, 11912132, 17662945 and 3 more]; ATP6V1H [PMID 40615, 9572882, 9916796, 10888887, 11912132, 17662945 and 3 more]; ATPAF1 [PMID 12110673]; ATPAF2 [PMID 12110673]; MT-ATP6 [PMID 12110673]; MT-ATP8 [PMID 12110673]; PKLR [PMID 3126495]; PKM [PMID 1854723]; VPS9D1 [PMID 12110673].